Erythrocyte differentiation enabled by arhgef12a and arhgef12b Drer
Organism: Danio rerio
Type: Gene Ontology causal activity model
Gene products: arhgef12a, arhgef12b

Activities:
1. activity of arhgef12a [PMID 31467124]
   is causally upstream of or within erythrocyte differentiation [PMID 31467124]

2. activity of arhgef12b [PMID 31467124]
   is causally upstream of or within erythrocyte differentiation [PMID 31467124]
Other statements:
- arhgef12a
- arhgef12b
- erythrocyte differentiation
- molecular_function